MNXR159184: Levulinate CoA ligase

Reaction: 4 Oxopentanoyl CoA (MNXM1091973) + diphosphate (MNXM11) + AMP (MNXM728294) = 4 Oxopentanoate (MNXM1091974) + ATP (MNXM3) + CoA (MNXM727276)
Not balanced or not checked.
Compounds:
- 4 Oxopentanoyl CoA (MNXM1091973; biggM:4oxptcoa)
- diphosphate (MNXM11; chebi:33019), HO7P2, charge -3, SMILES [H]OP(=O)([O-])OP(=O)([O-])[O-]
- AMP (MNXM728294; chebi:456215), C10H12N5O7P, charge -2, SMILES NC1=NC=NC2=C1N=CN2[C@@H]1O[C@H](COP(=O)([O-])[O-])[C@@H](O)[C@H]1O
- 4 Oxopentanoate (MNXM1091974; biggM:4oxptn)
- ATP (MNXM3; chebi:30616), C10H12N5O13P3, charge -4, SMILES NC1=NC=NC2=C1N=CN2[C@@H]1O[C@H](COP(=O)([O-])OP(=O)([O-])OP(=O)([O-])[O-])[C@@H](O)[C@H]1O
- CoA (MNXM727276; chebi:57287), C21H32N7O16P3S, charge -4, SMILES CC(C)(COP(=O)([O-])OP(=O)([O-])OC[C@H]1O[C@@H](N2C=NC3=C2N=CN=C3N)[C@H](O)[C@@H]1OP(=O)([O-])[O-])[C@@H](O)C(=O)NCCC(=O)NCCS

The same reaction in each source database:
- BiGG LEVUACOAL (Levulinate CoA ligase): AMP C10H12N5O7P + Diphosphate + 4 Oxopentanoyl CoA = ATP C10H12N5O13P3 + Coenzyme A + 4 Oxopentanoate
